Nitric oxide (NO) as a mediator of cancer phenotype has led researchers to investigate strategies for manipulating in vivo production and exogenous delivery of this molecule for therapeutic gain
Core Canonical Pathways Involved in Developing Human Glioblastoma Multiforme (GBM). Somiranjan Ghosh, et al. Int J Sci Res Sci Eng Technol. ;3(1):458-465. PMC5432965, Figure 3

The role of nitric oxide (NO) as a mediator of cancer phenotype has led researchers to investigate strategies for manipulating in vivo production and exogenous delivery of this molecule for therapeutic gain. Unfortunately, NO· serves multiple functions in cancer physiology. In some instances, NO or nitric oxide synthase (NOS) levels correlate with tumor suppression and in other cases they are related to tumor progression and metastasis. Understanding this dichotomy has been a great challenge for researchers working in the field of NO· and cancer therapy. Due to the unique chemical and biochemical properties of NO·, it’s interactions with cellular targets and the subsequent downstream signaling events can be vastly different based upon tumor heterogeneity and microenvironment. Simple explanations for the vast range of NO-correlated behaviors will continue to produce conflicting information about the relevance of NO· and cancer. Information on the relationship between neuronal NOS (nNOS) and cancer is scarce. One study examined 29 patients with grades II – IV astrocytoma and performed IHC staining for nNOS on surgically removed tumors. They found an increase in both distribution and intensity of staining with increasing grade of the disease (). No functional information was pursued in these studies. An earlier study found an increase in IHC staining of nNOS in grade III and IV gliomas compared to grades I and II. When they attempted to perform NOS activity assays, however, they could not detect increased NOS activity despite the IHC results(). It is possible that nNOS expression correlates with increased metastasis in some cases, but overall the data on nNOS and cancer are thin and inconclusive. The pathway deciphered in this study involving is shown in .

Automatic matches of the figure's words to Homo sapiens gene names (unchecked): GRIN1, GRIN2D, NOS1, PRKCI, PFKM, GRIN2B, GRIN2C, GRIN3B, PRKCD, RASD1, GRIN3A, PRKCH, PPP3CB, GRIN2A, PRKCG, CALM3, PRKCB, PPP3CC, CAMK2A, BCR, PPP3CA, PRKD3, PRKCE, PRKCQ, PRKCZ, PPP3R1, DLG2, CALM1, CALM2, PRKCA, PPP3R2, NOS1AP, DLG4
